Caption: Differential metabolic gene expression in the diseased periodontal microbiome. Metabolic network reconstruction. Black lines indicate enzyme-encoding genes that were expressed and unchanged in health and disease, red lines indicate genes upregulated during disease, and blue lines indicate genes upregulated during health. Colored regions identify different sections of the metabolic pathway map. Those highlighted in yellow represent important pathways that were upregulated in disease. Complete data showing all differentially regulated genes are available in supplementary files 2 and 3 at http://web.biosci.utexas.edu/whiteley_lab/pages/resources.html. THF, tetrahydrofolate metabolism; TCA, tricarboxylic acid.
Paper: Metatranscriptomics of the Human Oral Microbiome during Health and Disease. Peter Jorth, et al. mBio. 2014 Mar-Apr;5(2):e01012-14. PMC3977359, F3
Pathway figure: Differential metabolic gene expression in the diseased periodontal microbiome
